caracurine
Homo sapiens, Comparative Toxicogenomics Database, MeSH C006890

Caracurine binds to protein:
- CHRM2, CHRM3 (PMID 15647330)
